Endophilin (Endophilin)
Organism: Homo sapiens
Source: TCDB, family

Members (5):
- CD2AP, Q96MF3, SH3GLB1, STAC, TSPOAP1